Pathway figure: Metabolic pathways including glycolysis, pentose phosphate pathway, tricarboxylic acid cycle, and lipid synthesis with target non-coding RNAs
Paper: Non-Coding RNAs in Lung Tumor Initiation and Progression. Ruben Mercado Santos, et al. Int J Mol Sci. 2020 Apr;21(8):2774. PMC7215285, Figure 3
Candidate Homo sapiens genes, from OCR of the figure and alias matching: HK2, HDAC4, PGD, G6PD, TKT, LDHA, ACLY, FH

Caption: Metabolic pathways including glycolysis, pentose phosphate pathway, tricarboxylic acid cycle, and lipid synthesis with target non-coding RNAs. →, promotion; ┤, inhibition; ⟳, metabolic reactions of the tricarboxylic acid cycle. Abbreviations: 3-Phosphoglyceric acid (3PG), AKT serine/threonine kinase (AKT), ATP citrate lyase (ACLY), aconitase (ACO), ⍺-Ketoglutarate dehydrogenase (⍺-KGDH), citrate synthase (CS), fructose 6-phosphate (F6P), fructose bisphosphatase (FBP), fumarase (FH), glucose 6-phosphate (G6P), glucose-6-phosphate dehydrogenase (G6PD), histone deacetylase 4 (HDAC4), glucose transporter 1 (GLUT1), hexokinase 2 (HK2), isocitrate dehydrogenase (IDH), lactate dehydrogenase A (LDHA), malate dehydrogenase (MDH), nuclear factor erythroid-2-related factor 2 (NRF2), phosphoenolpyruvate (PEP), phosphofructokinase-1 (PFK), phosphogluconate dehydrogenase (PGD), pyruvate kinase M1/2 (PKM2), pentose phosphate pathway (PPP), succinyl-CoA synthetase (SCS), succinate dehydrogenase (SDH), transketolase (TKT), wingless-type (WNT).
